Receptor: SLC38A2
Organism: Homo sapiens
Protein name: Sodium-coupled neutral amino acid symporter 2

Ligands in cell-cell communication lists:
L-Glutamine: listed by MEBOCOST; metabolite transporter; PMID 32996252, 25759021, 26724577